A KEGG ortholog group

## Pathways
  Antigen processing and presentation (map04612)
  Tuberculosis (map05152)
  Primary immunodeficiency (map05340)

## Diseases
  MHC class II deficiency (H00985)

The ortholog described above: regulatory factor X-associated ankyrin-containing protein
KEGG ortholog K08062
Symbol: RFXANK

## Genes in model organisms
  Homo sapiens (human): RFXANK
  Mus musculus (house mouse): Rfxank
  Rattus norvegicus (rat): Rfxank
  Danio rerio (zebrafish): rfxank

## References
  Masternak K et al. A gene encoding a novel RFX-associated transactivator is mutated in the majority of MHC class II deficiency patients. Nat Genet 20:273-7 (1998) PMID:9806546
